Text mining of the figure suggests these Homo sapiens genes: BCR, CD40, RELB

Caption: The canonical NF-κB pathway can be activated via multiple different ligand/receptor interactions. Signaling through these receptors eventually converges on the IKK complex (made up of IKKα, IKKβ and IKKγ) where it causes phosphorylation and activation. Activated IKK triggers the phosphorylation and subsequent degradation of the IκB-α via the ubiquitin-proteasome, releasing the bound NF-κB dimer (p65/p50 dimer is shown in this diagram). The NF-κB dimer can then move into the nucleus and bind to DNA to cause transcriptional regulation. In the non-canonical pathway, signaling via a more limited set of receptors converges on NIK, which then binds to and phosphorylates a dimer of IKKα. Phosphorylated IKKα causes the phosphorylation and ubiquitination of p100, which is complexed to RelB. p100 is cleaved through proteasomal degradation to produce a p52 NFκB subunit complexed with RelB to form the active NF-κB heterodimer, which can then move into the nucleus and bind to DNA to cause transcriptional regulation. Abbreviations: TNFR, Tumor Necrosis Factor Receptor; TCR, T cell receptor; BCR, B cell receptor; TLRs, toll-like receptors; BAFF-R, B-cell activating factor receptor; Ub, ubiquitin.
Paper: Reduced IκB-α Protein Levels in Peripheral Blood Cells of Patients with Multiple Sclerosis—A Possible Cause of Constitutive NF-κB Activation. Jun Yan, et al. J Clin Med. 2020 Aug;9(8):2534. PMC7465818, Figure 1
Pathway figure: Canonical NFKB pathway can be activated via multiple different ligand/receptor interactions
